The Putative Peptide Transporter Carbon Starvation CstA (CstA) Family (TC 2.A.114)

Transporter Classification Database family. Class 2: Electrochemical Potential-driven Transporters; subclass 2.A: Porters (uniporters, symporters, antiporters). Superfamily: APC Superfamily. 10 transport systems.

2.A.114.1.1  Carbon starvation inducible protein CstA (701 aas; 18 TMSs). This protein has been shown to be a pyruvate uptake system, working together with a small protein of 65 aas, YbdD (Hwang et al. 2018). It may also transport peptides.
Example: CstA of E. coli (P15078) [Bacteria and Archaea]
Substrates: pyruvate, peptide
Proteins: cstA (P15078) - Peptide transporter CstA - Escherichia coli (strain K12) - 18 TMS - Cell inner membrane / Multi-pass membrane protein; ybdD (P0AAS9) - Uncharacterized protein YbdD - Escherichia coli (strain K12)
PMIDs: 1848300, 9278503, 16738553, 2521622, 15919996
Pfam: PF02554

2.A.114.1.2  Carbon starvation protein, CstA (484 aas; 13 TMSs).
Example: CstA of Anaerococcus prevotii (C7RGN6) [Archaea]
Protein: C7RGN6 - Carbon starvation protein CstA - Anaerococcus prevotii - 13 TMS
Pfam: PF02554

2.A.114.1.3  CstA (579 aas; 15 TMSs)
Example: CstA of Thermococcus kodakaraensis (Q5JIF7) [Archaea]
Protein: Q5JIF7 - Length:0 - Thermococcus - 15 TMS

2.A.114.1.4  CstA of 483 aas with 12 or 13 putative TMSs.
Example: CstA of Chlostridium perfringens (Q8XME6) [Firmicutes]
Protein: Q8XME6 - Probable carbon starvation protein - Clostridium perfringens (strain 13 / Type A) - 13 TMS

2.A.114.1.5  CstA of 703 aas and 18 putative TMSs. In C. jejuni, this protein plays a role in starvation responses and peptide uptake. A ΔcstA mutant has reduced use of di- and tri-peptides when used as nitrogen sources. The mutant also has reduced motility and agglutination and shows decreased host-pathogen relationships (Rasmussen et al. 2013).
Example: CstA of Campylobacter jejuni (Q0P9Y2) [Proteobacteria]
Substrates: tripeptide, dipeptide
Protein: cstA (Q0P9Y2) - Peptide transporter CstA - Campylobacter jejuni subsp. jejuni serotype O:2 (strain ATCC 700819 / NCTC 11168) - 18 TMS

2.A.114.1.6  CstA of 511 aas and 14 putative TMSs in a possible 10 4 arrangement. The last 4 TMSs correspond to the DUF4161 domain in CDD.
Example: CstA of Fibrobacter succinogenes [Fibrobacteres]
Protein: C9RK24 - Carbon starvation protein CstA - Fibrobacter succinogenes (strain ATCC 19169 / S85) - 13 TMS

2.A.114.1.7  CstA of 791 aas and 16 TMSs in an apparent 11 + 5 + 1 arrangement.
Example: CstA of Bifidobacterium animalis [Actinobacteria]
Protein: I6PJK1 - Carbon starvation protein A - Bifidobacterium animalis subsp. lactis B420 - 16 TMS

2.A.114.1.8  CstA of 704 aas and 16 TMSs in a 4 + 6 + 6 arrangement.
Example: CstA of Singulisphaera acidiphila [Planctomycetes]
Protein: L0DJM9 - Carbon starvation protein, predicted membrane protein - Singulisphaera acidiphila (strain ATCC BAA-1392 / DSM 18658 / VKM B-2454 / MOB10) - 15 TMS

2.A.114.1.9  High affinity (Km 16 mμM) pyruvate:H+ symporter, BtsT (from "Brenztraubensaure", the German word for pyruvate), also called YjiY of 716 aas and 16 - 18 TMSs (Kristoficova et al. 2017). If 16 TMSs, they occur in a 2 + 2 + 5 + 2 (space) +1 + 3 + 1 TMS arrangement, or if 18 TMSs, there are two additional TMSs between the first11 TMSs and the last 5 TMSs. Regulated by Crp as well as the LytS-like histidine sensor kinase, BtsS (YehU) which senses extracellular pyruvate, and it functions with the corresponding LytTR-like response regulator, BtsR (YehT). Although the true inducer is extracellular pyruvate as noted above, it is induced by peptides as cells enter the stationary growth phase, presumably because pyruvate is released from these peptides (Kraxenberger et al. 2012). BtsT forms a complex with the MFS transporter, YhjX (TC# 2.A.1.11.3) and two sensor kinase/response regulator pairs, YehU/YehT and YdpA/YdpB (Behr et al. 2014). Both transporters are also posttranscriptionally regulated by CsrA (Behr et al. 2014). The LytS-type histidine kinase, BtsS, is a 7-transmembrane receptor that binds pyruvate (Qiu et al. 2023). The two proteins, YhjX (TC# 2.A.1.11.3) and YjiY (TC# 2.A.114.1.9) may function together as an oligomer, and confusingly, both have been given the same designation: BtsT (see UniProt entries).
Example: BtsT or YjiY of E. coli [Proteobacteria]
Protein: cpeA (P29296) - C-phycoerythrin alpha chain - Pseudanabaena tenuis (strain PCC 7409) - Cellular thylakoid membrane / Peripheral membrane protein / Cytoplasmic side

2.A.114.1.10  BtsT (from the German word for pyruvate: """"Brenztraubensäure"""" transporter) or YjiY of 716 aas and 18 TMSs. It is a high affinity (Km + 16 μM), inducible, specific pyruvate:proton uptake symporter (Kristoficova et al. 2017). Expression of the btsT (yjiY) gene is regulated by the LytS-like histidine kinase, BtsS, a sensor of extracellular pyruvate, together with the LytTR-like response regulator, BtsR (Kristoficova et al. 2017).It may also mediate uptake of specific peptides, thus initiating their metabolism, but this has not been demonstrated directly. It indirectly influences flagellar biosynthesis and virulence. BtsT (YjiY) is required for successful colonization of Salmonella in the mouse gut (Garai et al. 2015). It also influences expression of the mgtC gene to regulate biofilm formation (Garai et al. 2017).
Example: YjiY of Salmonella enterica; subspecies Typhimurium (strain LT2)
Protein: yjiY (Q8ZJY5) - Putative carbon starvation protein - Salmonella typhimurium (strain LT2 / SGSC1412 / ATCC 700720) - 16 TMS